# ITGA2B gain-of-function mutation
KEGG variant 3674v2, Homo sapiens
Type: Gain of function
Gene: ITGA2B  integrin alpha-IIb preproprotein

Variations:
  mutations; OmimVar: 607759

Networks:
  Integrin signaling (nt06548)

Diseases:
  Bleeding disorder platelet-type (H01235)

References:
  Kunishima S et al. Heterozygous ITGA2B R995W mutation inducing constitutive activation of the alphaIIbbeta3 receptor affects proplatelet formation and causes congenital macrothrombocytopenia. Blood 117:5479-84 (2011) PMID:21454453
